Reaction: 9-cis-retinal (MNXM1364169) + O2 (MNXM735438) + H2O (WATER) = 9-cis-retinoate (MNXM1364383) + H(+) (MNXM1) + H2O2 (MNXM732620)
Mass and charge balanced.
Compounds:
- 9-cis-retinal (MNXM1364169; chebi:78273), C20H28O, charge 0, SMILES CC1=C(/C=C/C(C)=C\C=C\C(C)=C\C=O)C(C)(C)CCC1
- O2 (MNXM735438; chebi:15379), O2, charge 0, SMILES O=O
- H2O (WATER; mnx:WATER), H2O, charge 0, SMILES [H]O[H]
- 9-cis-retinoate (MNXM1364383; chebi:78630), C20H27O2, charge -1, SMILES CC1=C(/C=C/C(C)=C\C=C\C(C)=C\C(=O)[O-])C(C)(C)CCC1
- H(+) (MNXM1; mnx:PROTON), H, charge 1, SMILES [H+]
- H2O2 (MNXM732620; chebi:16240), H2O2, charge 0, SMILES [H]OO[H]

The same reaction in each source database:
- KEGG: 9-cis-Retinal + Oxygen + H2O <=> 9-cis-Retinoic acid + Hydrogen peroxide
- ModelSEED: H2O + O2 + 9-cis-Retinal = H2O2 + H+ + 9-cis-Retinoic acid

Names: retinal:oxygen oxidoreductase; R08384; aldehyde oxidase
EC numbers: 1.2.3.1 (aldehyde oxidase); 1.2.3.11 (Transferred entry: 1.2.3.1)
Source identifiers: KEGG R08384, ModelSEED rxn11895
MetaNetX MNXR150231
